Pathway: D-ribose degradation
Organism: Oenococcus oeni (strain ATCC BAA-331 / PSU-1)

Class: Carbohydrate metabolism

Sub-pathway: D-ribose 5-phosphate from beta-D-ribopyranose
Step 1 of 2: D-ribose pyranase, gene rbsD (OEOE_1613), UniProt Q04DK7, EC 5.4.99.62
  beta-D-ribopyranose = beta-D-ribofuranose [RHEA:25432]
  Location: Cytoplasm
  Function: Catalyzes the interconversion of beta-pyran and beta-furan forms of D-ribose.
  Evidence for the pathway: by sequence model
